Candidate Homo sapiens genes, from OCR of the figure and alias matching: MAP3K1, MAP2K7, MAP2K1, MAP2K2, PTCH1, CCDC6, NCOA4, TGM6, MAPK1, MAPK3, MAPK11, MAPK12, MAPK13, MAPK14, MAPK8, MAPK9, MAPK10, FURIN, SPCS1, ATF1, GDNF

Caption: Regulation of the Spc1 SAPK by PP2C and the Pyp tyrosine phosphatases. Spc1 is activated by various forms of stress including high osmolarity stress, oxidative stress, and heat shock. The Wis1 MEK activates Spc1 by phosphorylating Thr-171 and Tyr-173. Osmostress and oxidative stress activate Wis1 through phosphorylation of Ser-469/Thr-473, which is carried out by MEKKs, Wis4 and Win1. Heat shock brings about weak activation of Wis1 in a MEKK-dependent manner as well as inhibition of Pyp1 and presumably Pyp2, the Spc1 Tyr-173 phosphatases, which results in strong activation of Spc1. Although Tyr-173 remains phosphorylated in heat-shocked cells because of inhibition of the Pyp phosphatases, Spc1 activity is attenuated by Thr-171 dephosphorylation, which is carried out by Ptc1, Ptc3, and other threonine phosphatases. Transcription of pyp2+ and ptc1+ is induced by the Spc1–Atf1 pathway in response to stress stimuli, which constitutes dual loops of negative feedback. Expression of pyp1+ and ptc3+ is constitutive; however, they might be subjected to post-transcriptional regulation.
Paper: Heat shock-induced activation of stress MAP kinase is regulated by threonine- and tyrosine-specific phosphatases. Aaron Ngocky Nguyen, et al. Genes Dev. 1999 Jul 1;13(13):1653-1663. PMC316851, F6
Pathway figure: Regulation of the Spc1 SAPK by PP2C and the Pyp tyrosine phosphatases
